MNXR192747: CMP-N-acetylneuraminate:N-acetyl-alpha-neuraminyl-(2->3)-beta-D-galactosyl-(1->3)-N-acetyl-beta-D-glucosaminide N-acetyl-beta-D-glucosamine-6-alpha-N-acetylneuraminyltransferase (configuration-inverting)

Reaction: CMP (MNXM1103302) + N-Acetyl-alpha-neuraminyl-(2->3)-beta-D-galactosyl-(1->3)-[N-acetyl-alpha-neuraminyl-(2->6)]-N-acetyl-beta-D-glucosaminyl-R (MNXM1133739) = CMP-N-acetyl-beta-neuraminate (MNXM1103953) + N-Acetyl-alpha-neuraminyl-(2->3)-beta-D-galactosyl-(1->3)-N-acetyl-beta-D-glucosaminyl-R (MNXM1133738)
Not balanced or not checked.
EC numbers: 2.4.3.10 (N-acetylglucosaminide alpha-(2,6)-sialyltransferase)

The same reaction in each source database:
- KEGG R12636 (CMP-N-acetylneuraminate:N-acetyl-alpha-neuraminyl-(2->3)-beta-D-galactosyl-(1->3)-N-acetyl-beta-D-glucosaminide N-acetyl-beta-D-glucosamine-6-alpha-N-acetylneuraminyltransferase (configuration-inverting)): CMP-N-acetylneuraminate + N-Acetyl-alpha-neuraminyl-(2->3)-beta-D-galactosyl-(1->3)-N-acetyl-beta-D-glucosaminyl-R <=> CMP + N-Acetyl-alpha-neuraminyl-(2->3)-beta-D-galactosyl-(1->3)-[N-acetyl-alpha-neuraminyl-(2->6)]-N-acetyl-beta-D-glucosaminyl-R
